Predicted human protein complexes, hu.MAP 2.0, confidence level 5 of 5 (1 is the highest)

Complex 01019: UGT3A2, CRIPT, ACAT1, DNMT1
Complex 01020: GNPDA2, AMDHD2, GNPDA1, CUTC
Complex 01024: DYNLL2, SSNA1, LCA5
Complex 01029: ADAMTSL1, B3GLCT, THBS2, CFP
Complex 01033: SLC7A6OS, ZNHIT2, TSSC4, AAR2, NCDN, EAPP, GHDC, ECD
Complex 01035: RPS6KA4, FBXO11, SCML4, MYLK2, UBR1
Complex 01036: GADD45GIP1, SLC25A10, MRPS18A, MRPL19, MRPL57, MRPL20, MRPL27, MRPL48, MRPL51, MRPL28, MRPL34, MRPL17, MRPL38, MRPL44, MRPL23, MRPL16, MRPL50, MRPL42, MRPL55, MRPL11, MRPL12, MRPL22, MRPL47, MRPL39, MRPL30, MRPL33, MRPL10, MRPL41, MRPL18, MRPL32, MRPL21, MRPL24, MRPL15, MRPL37, MRPL13, MRPL14, MRPL43, MRPL52, MRPL49, MRPL53, MRPL35, MALSU1, MRPL40, MRPS30, MRPL58, MRPL46, MRPL54, MRPL2, MRPL1, MRPL9, MRPL4, MRPL3, MRPL45
Complex 01037: FASTKD2, MTERF3, PTCD1, YARS2, TRUB2, NGRN, APIP
Complex 01043: BCAR1, NEDD9, BCAR3, APOC2, GAST
Complex 01048: KRT6A, KRT17, KRT5
Complex 01052: RBM47, RBM46, ESRP2, RBMS1, A1CF
Complex 01061: TAPT1, PHB2, PHB1, RIC3
Complex 01068: CYP26A1, DNASE2B, KCNS3, KCNB2, SUCO, BVES
Complex 01070: RAB3GAP1, MAP2K2, MAP2K1, KRAS, ARAF, BRAF, RAF1, KSR1, CIRBP-AS1
Complex 01073: ZNF511, TMCO6, POLH, LSM5
Complex 01074: NLRP11, MAN2A1, SPTBN5, IMPA1, GSTO2, CTSZ
Complex 01079: RAD51AP1, PHLPP1, WDR20, USP46, WDR48, VSX2, USP1, DMWD
Complex 01084: FOXRED1, RTN4IP1, TRMT2B, PPTC7
Complex 01085: SPTBN4, HOMER2, HOMER1, HOMER3, ANTXR2, IFT57, EHBP1, TRAF5, SPAG5
Complex 01086: NME1, CA2
Complex 01087: PDZRN3, TYSND1, FAM13C, DUSP11, AHCYL2, AHCYL1, PITX2, HOXB6, JOSD2, ZIC2
Complex 01088: GPATCH8, ZC3H18, NKAPD1, ZC3H14, TOPORS, SNIP1, CCDC9, CWC22, RNPS1, ACIN1, FNBP4, RBBP6, SAP18, NKTR, UBTF, PNN
Complex 01089: MAP2K5, MAP3K3, MAP3K2, MAPK7, NLRP8
Complex 01090: FAM200C, ZNF507, CRLF3
Complex 01092: SEC61A1, EIF2AK3, TMEM258, DDOST, JAGN1, SEC63, STT3A, RPN2, MLEC, KDSR
Complex 01096: C15orf61, PCDHAC2
Complex 01102: ARHGAP17, MICALL1, SH3KBP1, SH3BP1, ASAP1, ASAP3, ASAP2, SYNJ2, STAP1, RTKN2
Complex 01105: INTS11, INTS4, INTS6, INTS9, INTS5, INTS7, ATM, INTS4P2
Complex 01108: TRMT112, BUD23
Complex 01115: CTC1, TEN1, ORC3, STN1
Complex 01116: MAPKAPK3, RPS6KA5, RPS6KA4, MAPK11, MAPK14, RHBDF1, SLX4IP, HOXA10, DUSP16, HOXA9, MKNK1, OBSL1, MYLK3, MKNK2, MYLK2, HOXB9, PTPRR, PRKY
Complex 01118: CACNA1C, CCNYL1, CDK18, TTC29, CDK16, CILK1, CDK17
Complex 01120: SERPINC1, ATF6B, BTD, TEX15
Complex 01121: RPS6KA4, FBXO11, SCML4, MYLK2
Complex 01122: HSPBP1, EDRF1, NT5C2, ILRUN, ABL2
Complex 01124: YTHDC2, ZNF550, MEIOC
Complex 01126: DYNLRB2, FKBP7, ENO1, ENO3, YKT6, SPR
Complex 01127: DUSP9, DUSP7, FCGRT, LDLR, SGCE, PRTG
Complex 01136: CNRIP1, NOL11, WDR43, UTP15, WDR75, NOL7, UTP4
Complex 01137: PLEKHA5, SCARA5, HS3ST2, ITGB8, GINM1, TPST1, INHBA, LMF1, NRM, NMU